Mir450-1 (MGI:MGI:3619410)
GO-CAM causal activity model. Organism: Mus musculus.

Annotated activities:
- Mir450-1 acts causally upstream of or within cellular response to leukemia inhibitory factor [PMID 20439489]